Pathway figure: Combinatorial treatment with polyI:C and anti-IL6 enhances apoptosis and suppresses metastasis of lung cancer cells
Paper: Combinatorial treatment with polyI:C and anti-IL6 enhances apoptosis and suppresses metastasis of lung cancer cells. Wai Hoe Lau, et al. Oncotarget. 2017 May 16;8(20):32884-32904. PMC5464836, F9
Possible Homo sapiens genes, matched automatically to the figure's text: JAK2, STAT3, TLR3
Possible Mus musculus genes, matched automatically to the figure's text: Jak2, Stat3, Tlr3

Caption: Lung cancer cells which express low but adequate levels of TLR3 protein engages polyI:C, which in turn activates TLR3-mediated caspase 3/8 apoptosis pathway. Single treatment with polyI:C alone suppresses survival, oncogenicity and metastatic potential of lung cancer cells (e.g. A549, NCI-H292). In addition to apoptosis, polyI:C increases the secretion of IL6 through activation of STAT3 and JAK2. A combinatorial treatment with polyI:C and anti-IL6 antibody decreases IL6 production and subsequently enhances the polyI:C-killing and suppresses oncogenicity and metastatic potential of A549. Similarly, blockade of STAT3 and JAK2 activities by Stattic and AG490 antagonists, respectively, enhances the cancer killing effect of polyI:C. Taken together, a combinatorial treatment of polyI:C+anti-IL6 enhances the impact of polyI:C-killing of A549 through IL6/JAK2/STAT3 signalling pathway.
